MNXR178503: RXN0-6505.c

Reaction: PC00084 (MNXM588811) = PD02233 (MNXM588840) + RCSB-MONOMER (MNXM681076)
Not balanced or not checked.
Compounds:
- PC00084 (MNXM588811; seedM:cpd29445)
- PD02233 (MNXM588840; seedM:cpd29468)
- RCSB-MONOMER (MNXM681076; seedM:cpd29554)

The same reaction in each source database:
- ModelSEED rxn28765 (RXN0-6505.c): PD02233 + RCSB-MONOMER = PC00084
